Ddr1 (MGI:MGI:99216)
Organism: Mus musculus
Type: Gene Ontology causal activity model

Annotated activities:
- Ddr1 has collagen binding [PMID 16806867]
- Ddr1 acts causally upstream of or within embryo implantation [PMID 11283268]
- Ddr1 acts causally upstream of or within protein autophosphorylation [PMID 10970885]
- Ddr1 acts causally upstream of or within branching involved in mammary gland duct morphogenesis [PMID 11283268]
- Ddr1 acts causally upstream of or within regulation of cell-matrix adhesion [PMID 12397034]
- Ddr1 acts causally upstream of or within neuron projection extension [PMID 10970885]
- Ddr1 acts causally upstream of or within mammary gland alveolus development (results in development of mammary gland alveolus) [PMID 11283268]
- Ddr1 acts causally upstream of or within peptidyl-tyrosine autophosphorylation [PMID 10970885]
- Ddr1 acts causally upstream of or within negative regulation of cell population proliferation [PMID 12397034]
- Ddr1 acts causally upstream of or within regulation of cell growth [PMID 12397034]
- Ddr1 acts causally upstream of or within collagen-activated tyrosine kinase receptor signaling pathway [PMID 10970885]
- Ddr1 acts causally upstream of or within peptidyl-tyrosine phosphorylation (occurs in mesangial cell) [PMID 12397034]
- Ddr1 acts causally upstream of or within axon development [PMID 10970885]
- Ddr1 acts causally upstream of or within ear development (results in development of outer ear) [PMID 11283268]
Other statements:
- Ddr1 (located in plasma membrane (part of mesangial cell)) [PMID 12397034]
- Ddr1 (part of signaling receptor complex) [PMID 23382219]